Data on one enzyme class from the literature (BRENDA) (part 3 of 3)
Reaction: ADP + D-fructose 6-phosphate = AMP + D-fructose 1,6-bisphosphate
Natural substrates and products in Methanococcoides burtonii: ADP + D-fructose 6-phosphate -> AMP + D-fructose 1,6-bisphosphate [Zamora 2017]
Substrates and products in Methanococcoides burtonii: the enzyme from Methanococcoides burtonii also shows glucokinase activity, a bifunctional PFK/GK enzyme. Methanococcoides burtonii has a truncate glucokinase gene with a large deletion at the C-terminal, where the catalytic GXGD motif is located, but it is able to show glucokinase activity. Substrate specificity analysis, structure-function analysis [Zamora 2017]
Cofactors in Methanococcoides burtonii: ADP [Zamora 2017]
Metals and ions in Methanococcoides burtonii: Co2+ (activates) [Zamora 2017]; Co2+ (the enzyme shows phosphofructokinase and glucokinase activity in the presence of Mg2+, Co2+, Ni2+ and to a lesser extent Mn2+. In the case of glucokinase neither divalent metal cation reaches 50% of the activity obtained in the presence of Mg2+) [Zamora 2017]; Mg2+ (required, activates) [Zamora 2017]; Mg2+ (the enzyme shows phosphofructokinase and glucokinase activity in the presence of Mg2+, Co2+, Ni2+ and to a lesser extent Mn2+. In the case of glucokinase neither divalent metal cation reaches 50% of the activity obtained in the presence of Mg2+) [Zamora 2017]; Mn2+ (activates slightly) [Zamora 2017]; Mn2+ (the enzyme shows phosphofructokinase and glucokinase activity in the presence of Mg2+, Co2+, Ni2+ and to a lesser extent Mn2+. In the case of glucokinase neither divalent metal cation reaches 50% of the activity obtained in the presence of Mg2+) [Zamora 2017]; poor activation by Ca2+ probably due to steric hindrance [Zamora 2017]; Ni2+ (activates) [Zamora 2017]; Ni2+ (the enzyme shows phosphofructokinase and glucokinase activity in the presence of Mg2+, Co2+, Ni2+ and to a lesser extent Mn2+. In the case of glucokinase neither divalent metal cation reaches 50% of the activity obtained in the presence of Mg2+) [Zamora 2017]
Inhibitors (-) in Methanococcoides burtonii: ADP (substrate inhibition) [Zamora 2017]
Ki in Methanococcoides burtonii: 4 mM for ADP (pH 7.8, 25°C) [Zamora 2017]
KM in Methanococcoides burtonii: 0.023 mM for D-fructose 6-phosphate (pH 7.8, 25°C) [Zamora 2017]; 20 mM for ADP (pH 7.8, 25°C) [Zamora 2017]
kcat in Methanococcoides burtonii: 0.9 s-1 for ADP (pH 7.8, 25°C) [Zamora 2017]; 8.9 s-1 for D-fructose 6-phosphate (pH 7.8, 25°C) [Zamora 2017]
kcat/KM in Methanococcoides burtonii: 0.036 mM-1 s-1 for ADP (pH 7.8, 25°C) [Zamora 2017]; 340 mM-1 s-1 for D-fructose 6-phosphate (pH 7.8, 25°C) [Zamora 2017]
Function in Methanococcoides burtonii: evolution (kinetic analyses of the phosphofructokinase annotated enzyme from Methanococcoides burtonii demonstrate that this enzyme is bifunctional. The high conservation of the active site residues of all the enzymes from the order Methanosarcinales suggest that they should be bifunctional, as is reported for the ADP-dependent kinases from Methanococcales, highlighting the redundancy of the glucokinase activity in this archaeal group. PFKs from Methanosarcinales should be bifunctional with PFK and GK activities) [Zamora 2017]; enzyme structure and homology modeling. Identification of three motifs responsible for sugar substrate specificity in the ADP-dependent kinases family not described previously. According to the sequence number of the annotated ADP-dependent PFK from Methanococcoides burtonii, these motifs are: motif 1: 86G-X-(P/A/G)-X-(E/A)90, motif 2: 179(I/V)-(N/H)180-X-(I/V)-X-(E/D)184 and motif 3: 205R-X-I-X-X-X-(R/D)211 [Zamora 2017]
pH optimum in Methanococcoides burtonii: 6.5 (assay at) [Zamora 2017]; 7.8 (assay at) [Zamora 2017]
Temperature optimum in Methanococcoides burtonii: 25 °C (assay at) [Zamora 2017]
Cloning in Methanococcoides burtonii: expression in Escherichia coli [Zamora 2017]; gene pfkC, phylogenetic analysis, recombinant expression of N-terminally His6-tagged enzyme in Escherichia coli strains BL21(DE3) and BL21-C41(DE3) [Zamora 2017]
Purification in Methanococcoides burtonii: recombinant N-terminally His6-tagged enzyme from Escherichia coli strains BL21(DE3) and BL21-C41(DE3) by nickel affinity chromatography, and dialysis [Zamora 2017]
Natural substrates and products in Methanosarcina mazei: ADP + D-fructose 6-phosphate -> AMP + D-fructose 1,6-bisphosphate [Gonzalez-Ordenes 2018]
Substrates and products in Methanosarcina mazei: the enzyme from Methanosarcina mazei also shows glucokinase activity, a bifunctional MmazPFK/GK [Gonzalez-Ordenes 2018]
Cofactors in Methanosarcina mazei: ADP (dependent on) [Gonzalez-Ordenes 2018]
Metals and ions in Methanosarcina mazei: KCl (activates at up to 0.5 M, inhibitory above about 1.0 M) [Gonzalez-Ordenes 2018]; Mg2+ (required) [Gonzalez-Ordenes 2018]
Activators (+) in Methanosarcina mazei: glycine betaine (activates at 0.1-1.5 M) [Gonzalez-Ordenes 2018]
Inhibitors (-) in Methanosarcina mazei: ADP (substrate inhibition) [Gonzalez-Ordenes 2018]; KCl (activates at up to 0.5 M, inhibitory above about 1.0 M, inhibition by KCl is prevented by glycine betaine) [Gonzalez-Ordenes 2018]; NaCl (moderate inhibition by 300 mM NaCl or higher concentration) [Gonzalez-Ordenes 2018]
Ki in Methanosarcina mazei: 0.0061 mM for ADP (MgADP, pH 6.5, 40°C) [Gonzalez-Ordenes 2018]
KM in Methanosarcina mazei: 0.0066 mM for D-fructose 6-phosphate (pH 6.5, 40°C) [Gonzalez-Ordenes 2018]; 0.072 mM for ADP (MgADP, pH 6.5, 40°C) [Gonzalez-Ordenes 2018]
kcat in Methanosarcina mazei: 4.6 s-1 for D-fructose 6-phosphate (pH 6.5, 40°C) [Gonzalez-Ordenes 2018]; 6.1 s-1 for ADP (MgADP, pH 6.5, 40°C) [Gonzalez-Ordenes 2018]
kcat/KM in Methanosarcina mazei: 84.7 mM-1 s-1 for ADP (MgADP, pH 6.5, 40°C) [Gonzalez-Ordenes 2018]; 697 mM-1 s-1 for D-fructose 6-phosphate (pH 6.5, 40°C) [Gonzalez-Ordenes 2018]
Function in Methanosarcina mazei: evolution (the enzyme belongs to the ADP-dependent phosphofructokinase/glucokinase family. Homology modeling of ADP-dependent sugar kinases from Halobacteria, Methanosarcinales and Eukarya, overview. Models built are divided into four groups based on the taxonomic categorization of the source organism and their ability to grow in high salinity environments as reported in the literature. The groups defined are: Halobacteria, halophilic Methanosarcinales, non-halophilic Methanosarcinales, and Eukarya, the latter used as a control outgroup. Sequences and structures comparisons. Methanosarcina mazei possesses a bifunctional MmazPFK/GK) [Gonzalez-Ordenes 2018]
pH optimum in Methanosarcina mazei: 6.5 (assay at, phosphofructokinase activity) [Gonzalez-Ordenes 2018]
Temperature optimum in Methanosarcina mazei: 40 °C (assay at, phosphofructokinase activity) [Gonzalez-Ordenes 2018]
Stability in Methanosarcina mazei: enzyme MmazPFK/GK protein is unstable at low KCl concentrations and is progressively stabilized at higher concentrations [Gonzalez-Ordenes 2018]
Crystal structure in Methanosarcina mazei: purified enzyme, sitting drop vapor diffusion method, mixing of 0.001 ml of 10 mg/ml protein, 2.5 mM ADP, 200 mM NaCl, 7.5 mM MgCl2, 25 mM HEPES, pH 7.8, and 1 mM 2-mercaptoethanol with 0.001 ml of reservoir solution containing 20 mM CdCl2, 20 mM MgCl2, 20 mM NiCl2, 24% PEG MME 2000, and 100 mM sodium acetate, pH 4.5, 2 weeks, 19°C, X-ray diffraction structure determination and analysis at 1.46 A resolution, molecular replacement using the structure of the ancestral ADP-dependent kinase (PDB ID 5K27) split into small and large domains as search models [Gonzalez-Ordenes 2018]
Cloning in Methanosarcina mazei: gene pfkC, phylogenetic analysis [Gonzalez-Ordenes 2018]
Natural substrates and products in Thermococcus zilligii: D-fructose 6-phosphate + ADP <=> D-fructose 1,6-bisphosphate + AMP [Ronimus 1999, Ronimus 2001]
Metals and ions in Thermococcus zilligii: Ca2+ (20% of activity) [Ronimus 1999]; Mg2+ (required for activity) [Ronimus 1999]; Mn2+ (65% of activity) [Ronimus 1999]
Specific activity in Thermococcus zilligii: 190 µmol/min/mg [Ronimus 1999]
Subunits in Thermococcus zilligii: x * 42200, SDS-PAGE [Ronimus 1999]; tetramer (4 * 53900, SDS-PAGE) [Ronimus 2001]
Molecular weight in Thermococcus zilligii: 42200 Da (x * 42200, SDS-PAGE) [Ronimus 1999]; 66000 Da (gel filtration) [Ronimus 1999]; 52700 Da (calculation from sequence) [Ronimus 2001]; 53900 Da (4 * 53900, SDS-PAGE) [Ronimus 2001]; 200000 Da (gel filtration) [Ronimus 2001]
Cloning in Thermococcus zilligii: expression in Escherichia coli [Ronimus 2001]
Natural substrates and products in Thermococcus litoralis: ADP + D-fructose 6-phosphate -> AMP + D-fructose 1,6-bisphosphate [Jeong 2003]
Cofactors in Thermococcus litoralis: ADP [Jeong 2003]; no activity with ATP [Jeong 2003]
Metals and ions in Thermococcus litoralis: Mg2+ (required) [Jeong 2003]
KM in Thermococcus litoralis: 2.56 mM for D-fructose 6-phosphate [Jeong 2003]
Specific activity in Thermococcus litoralis: 157 µmol/min/mg (purified recombinant enzyme) [Jeong 2003]
Subunits in Thermococcus litoralis: dimer (2 * 52000, recombinant enzyme, SDS-PAGE) [Jeong 2003]
Molecular weight in Thermococcus litoralis: 52000 Da (2 * 52000, recombinant enzyme, SDS-PAGE) [Jeong 2003]; 125000 Da (recombinant enzyme, gel filtration) [Jeong 2003]
Crystal structure in Thermococcus litoralis: purified recombinant enzyme, sitting drop vapour diffusion method, 0.005 ml of 10 mg/ml protein in 150 mM NaCl, 5 mM Tris-HCl, pH 7.5, is mixed with an equal volume of reservoir solution containing 4 M NaCl, 100 mM Tris-HCl, pH 7.5, 1 week at 25°C, derivatization by soaking for 2 days in 2.85 mM K2PtCl4, 2.8 mM HAuCl4, and 2 mM 4-hydroxymercuribenzoic acid or 0.4 mM 4-hydroxymercuribenzenesulfonic acid, cryoprotection by 20% glycerol in mother liquor, X-ray diffraction structure determination and analysis at 2.6 A resolution [Jeong 2003]
Cloning in Thermococcus litoralis: DNA and amino acid sequence determination and analysis, expression in Escherichia coli strain JM109 [Jeong 2003]
Purification in Thermococcus litoralis: recombinant enzyme from Escherichia coli strain JM109 by ammonium sulfate fractionation, adsorption and ion exchange chromatography, and gel filtration [Jeong 2003]
Natural substrates and products in Pyrococcus furiosus: D-fructose 6-phosphate + ADP -> D-fructose 1,6-bisphosphate + AMP (ADP can be replaced by GDP, ATP and GTP to a limited extent) [Kengen 2001]; D-fructose 6-phosphate + ADP => D-fructose 1,6-bisphosphate + AMP (ADP can be replaced by GDP, ATP and GTP to a limited extent) [Tuininga 1999]
Metals and ions in Pyrococcus furiosus: Co2+ (81% of activity) [Kengen 2001, Tuininga 1999]; Mg2+ (required for activity) [Kengen 2001, Tuininga 1999]
Inhibitors (-) in Pyrococcus furiosus: AMP (competitive inhibition) [Kengen 2001, Tuininga 1999]; ATP (competitive inhibition) [Kengen 2001, Tuininga 1999]
Specific activity in Pyrococcus furiosus: 88 µmol/min/mg [Tuininga 1999]
Subunits in Pyrococcus furiosus: tetramer (4 * 52000, SDS-PAGE) [Kengen 2001, Tuininga 1999]
Molecular weight in Pyrococcus furiosus: 52000 Da (4 * 52000, SDS-PAGE) [Kengen 2001, Tuininga 1999]; 180000 Da (gel filtration) [Kengen 2001, Tuininga 1999]
Cloning in Pyrococcus furiosus: expression in Escherichia coli [Kengen 2001, Tuininga 1999]
Purification in Pyrococcus furiosus: partial [Kengen 2001, Tuininga 1999]
Substrates and products in Pyrococcus horikoshii OT-3: D-fructose 6-phosphate + ADP -> D-fructose 1,6-bisphosphate + AMP (100% activity) [Currie 2009]; D-fructose 6-phosphate + CDP -> D-fructose 1,6-bisphosphate + CMP (about 35% activity compared to ADP) [Currie 2009]; D-fructose 6-phosphate + GDP -> D-fructose 1,6-bisphosphate + GMP (about 50% activity compared to ADP) [Currie 2009]; D-fructose 6-phosphate + IDP -> D-fructose 1,6-bisphosphate + IMP (about 50% activity compared to ADP) [Currie 2009]; D-fructose 6-phosphate + UDP -> D-fructose 1,6-bisphosphate + UMP (about 105% activity compared to ADP) [Currie 2009]
Natural substrates and products in Thermococcus kodakarensis ATCC BAA-918: ADP + D-fructose 6-phosphate <=> AMP + D-fructose 1,6-bisphosphate [Shakir 2020]; ATP + D-fructose 6-phosphate <=> ADP + D-fructose 1,6-bisphosphate [Shakir 2020]
Substrates and products in Thermococcus kodakarensis ATCC BAA-918: ATP + D-fructose 6-phosphate <=> ADP + D-fructose 1,6-bisphosphate (20% phosphofructokinase activity is observed in the presence of 2 mM ATP compared to 100% in the presence of equimolar ADP) [Shakir 2020]; ATP + D-fructose 6-phosphate <=> ADP + D-fructose 1,6-bisphosphate (only 20% phosphofructokinase activity is observed in the presence of 2 mM ATP compared to 100% in the presence of equimolar ADP. No significant activity is detected in the presence of other phosphoryl donors examined) [Shakir 2020]; the enzyme prefers ADP as phosphoryl donor, but ADP can be replaced by ATP resulting in a 5fold lower activity. The enzyme catalyzes the phosphorylation of fructose 6-phosphate and dephosphorylation of fructose 1,6-bisphosphate. In addition, it is able to phosphorylate D-glucose and nucleosides but with a much lower rate compared to that of fructose 6-phosphate, the enzyme shows 450fold lower activity with D-glucose (cf. EC 2.7.1.147) compared to that with fructose 6-phosphate. Only 20% phosphofructokinase activity is observed in the presence of 2 mM ATP compared to 100% in the presence of equimolar ADP. No significant activity is detected in the presence of other phosphoryl donors examined. For the phosphoryl acceptor specificity, a number of alternative substrates including nucleosides, sugars and sugar phosphates are examined. Among the nucleoside substrates, adenosine shows 12%, 2-deoxyadenosine 17.5%, and thymidine 18% consumption of ADP. Among sugars and sugar phosphates, 22% and 5% relative activities can be observed with glucose and ribose 5-phosphate, respectively. Substrate specificity, overview [Shakir 2020]
Natural substrates and products in Thermococcus kodakarensis JCM 12380: ADP + D-fructose 6-phosphate <=> AMP + D-fructose 1,6-bisphosphate [Shakir 2020]; ATP + D-fructose 6-phosphate <=> ADP + D-fructose 1,6-bisphosphate [Shakir 2020]
Substrates and products in Thermococcus kodakarensis JCM 12380: ATP + D-fructose 6-phosphate <=> ADP + D-fructose 1,6-bisphosphate (20% phosphofructokinase activity is observed in the presence of 2 mM ATP compared to 100% in the presence of equimolar ADP) [Shakir 2020]; ATP + D-fructose 6-phosphate <=> ADP + D-fructose 1,6-bisphosphate (only 20% phosphofructokinase activity is observed in the presence of 2 mM ATP compared to 100% in the presence of equimolar ADP. No significant activity is detected in the presence of other phosphoryl donors examined) [Shakir 2020]; the enzyme prefers ADP as phosphoryl donor, but ADP can be replaced by ATP resulting in a 5fold lower activity. The enzyme catalyzes the phosphorylation of fructose 6-phosphate and dephosphorylation of fructose 1,6-bisphosphate. In addition, it is able to phosphorylate D-glucose and nucleosides but with a much lower rate compared to that of fructose 6-phosphate, the enzyme shows 450fold lower activity with D-glucose (cf. EC 2.7.1.147) compared to that with fructose 6-phosphate. Only 20% phosphofructokinase activity is observed in the presence of 2 mM ATP compared to 100% in the presence of equimolar ADP. No significant activity is detected in the presence of other phosphoryl donors examined. For the phosphoryl acceptor specificity, a number of alternative substrates including nucleosides, sugars and sugar phosphates are examined. Among the nucleoside substrates, adenosine shows 12%, 2-deoxyadenosine 17.5%, and thymidine 18% consumption of ADP. Among sugars and sugar phosphates, 22% and 5% relative activities can be observed with glucose and ribose 5-phosphate, respectively. Substrate specificity, overview [Shakir 2020]
Natural substrates and products in Methanohalobium evestigatum DSM 3721: ADP + D-fructose 6-phosphate -> AMP + D-fructose 1,6-bisphosphate [Zamora 2017, Gonzalez-Ordenes 2018]
Substrates and products in Methanohalobium evestigatum DSM 3721: the enzyme from Methanohalobium evestigatum also shows glucokinase activity, a bifunctional PFK/GK enzyme [Zamora 2017]; the enzyme from Methanohalobium evestigatum also shows glucokinase activity, a bifunctional MevePFK/GK [Gonzalez-Ordenes 2018]
Natural substrates and products in Methanocaldococcus jannaschii DSM 2661: ADP + D-fructose 6-phosphate -> AMP + D-fructose 1,6-bisphosphate (key enzyme of the glycolytic pathway) [Verhees 2001]
Substrates and products in Methanocaldococcus jannaschii DSM 2661: acetyl-phosphate + D-fructose 6-phosphate -> acetate + D-fructose 1,6-bisphosphate (activity is 83% compared to the activity with ADP) [Verhees 2001]; ADP + D-fructose 6-phosphate -> AMP + D-fructose 1,6-bisphosphate (activity with GDP is 1.4% compared to the activity with ADP, activity with ATP is 0.3% compared to the activity with ADP, activity with GTP is 8.1% compared to the activity with ADP, no activity with diphosphate, phosphoenolpyruvate or polyphosphate) [Verhees 2001]
Natural substrates and products in Methanohalobium evestigatum ATCC BAA-1072 / Methanohalobium evestigatum NBRC 107634 / Methanohalobium evestigatum OCM 161 / Methanohalobium evestigatum Z-7303: ADP + D-fructose 6-phosphate -> AMP + D-fructose 1,6-bisphosphate [Zamora 2017, Gonzalez-Ordenes 2018]
Substrates and products in Methanohalobium evestigatum ATCC BAA-1072 / Methanohalobium evestigatum NBRC 107634 / Methanohalobium evestigatum OCM 161 / Methanohalobium evestigatum Z-7303: the enzyme from Methanohalobium evestigatum also shows glucokinase activity, a bifunctional PFK/GK enzyme [Zamora 2017]; the enzyme from Methanohalobium evestigatum also shows glucokinase activity, a bifunctional MevePFK/GK [Gonzalez-Ordenes 2018]
Natural substrates and products in Methanococcoides burtonii ACE-M / Methanococcoides burtonii NBRC 107633 / Methanococcoides burtonii OCM 468: ADP + D-fructose 6-phosphate -> AMP + D-fructose 1,6-bisphosphate [Zamora 2017]
Substrates and products in Methanococcoides burtonii ACE-M / Methanococcoides burtonii NBRC 107633 / Methanococcoides burtonii OCM 468: the enzyme from Methanococcoides burtonii also shows glucokinase activity, a bifunctional PFK/GK enzyme. Methanococcoides burtonii has a truncate glucokinase gene with a large deletion at the C-terminal, where the catalytic GXGD motif is located, but it is able to show glucokinase activity. Substrate specificity analysis, structure-function analysis [Zamora 2017]
Natural substrates and products in Methanococcoides burtonii DSM 6242: ADP + D-fructose 6-phosphate -> AMP + D-fructose 1,6-bisphosphate [Zamora 2017]
Substrates and products in Methanococcoides burtonii DSM 6242: the enzyme from Methanococcoides burtonii also shows glucokinase activity, a bifunctional PFK/GK enzyme. Methanococcoides burtonii has a truncate glucokinase gene with a large deletion at the C-terminal, where the catalytic GXGD motif is located, but it is able to show glucokinase activity. Substrate specificity analysis, structure-function analysis [Zamora 2017]
Natural substrates and products in Methanosarcina mazei ATCC BAA-159 / Methanosarcina mazei DSM 3647 / Methanosarcina mazei Goe1 / Methanosarcina mazei JCM 11833 / Methanosarcina mazei OCM 88: ADP + D-fructose 6-phosphate -> AMP + D-fructose 1,6-bisphosphate [Gonzalez-Ordenes 2018]
Substrates and products in Methanosarcina mazei ATCC BAA-159 / Methanosarcina mazei DSM 3647 / Methanosarcina mazei Goe1 / Methanosarcina mazei JCM 11833 / Methanosarcina mazei OCM 88: the enzyme from Methanosarcina mazei also shows glucokinase activity, a bifunctional MmazPFK/GK [Gonzalez-Ordenes 2018]
Natural substrates and products in Pyrococcus horikoshii ATCC 700860: ADP + D-fructose 6-phosphate -> AMP + D-fructose 1,6-bisphosphate [Gonzalez-Ordenes 2018, Castro-Fernandez 2017]
Substrates and products in Pyrococcus horikoshii ATCC 700860: the PFK from Pyrococcus horikoshii (PhPFK) has no activity with glucose [Castro-Fernandez 2017]

Natural substrates and products in Methanocaldococcus jannaschii ATCC 43067: ADP + D-fructose 6-phosphate -> AMP + D-fructose 1,6-bisphosphate [Castro-Fernandez 2017]
Substrates and products in Methanocaldococcus jannaschii ATCC 43067: the enzyme from Methanococcus jannaschii also shows glucokinase activity, a bifunctional MjPFK/GK [Castro-Fernandez 2017]

Enzyme: EC 2.7.1.146: ADP-specific phosphofructokinase.
Protein in Methanococcoides burtonii: pfkC (Q12WB9) (pfkC (Q12WB9): bifunctional glucokinase/phosphofructokinase) [Zamora 2017]
Names used in Methanococcoides burtonii: ADP-dependent phosphofructokinase [Zamora 2017]; ADP-Pfk [Zamora 2017]; see also EC 2.7.1.147 [Zamora 2017]; PFK [Zamora 2017]; PFK-ADP [Zamora 2017]
Protein in Methanosarcina mazei: pfkC (Q8PZL9) [Gonzalez-Ordenes 2018]
Names used in Methanosarcina mazei: ADP-dependent phosphofructokinase [Gonzalez-Ordenes 2018]; ADP-Pfk [Gonzalez-Ordenes 2018]; MmazPFK/GK [Gonzalez-Ordenes 2018]; see also EC 2.7.1.147 [Gonzalez-Ordenes 2018]
Protein in Thermococcus zilligii: studied in [Ronimus 1999]; pfkC (Q9HH12) [Ronimus 2001]
Protein in Thermococcus litoralis: pfkC (Q977Q3) [Jeong 2003]
Names used in Thermococcus litoralis: ADP-dependent phosphofructokinase [Jeong 2003]; TLPFK [Jeong 2003]
Protein in Pyrococcus furiosus: studied in [Kengen 2001, Tuininga 1999, Kengen 1994]
Names used in Pyrococcus furiosus: ADP-dependent phosphofructokinase [Kengen 1994]
Protein in Pyrococcus horikoshii OT-3: pfkC (O59355) (strain OT3) [Currie 2009]
Protein in Thermococcus kodakarensis ATCC BAA-918: pfkC (Q5JD05) (pfkC (Q5JD05): Pyrococcus kodakaraensis strain KOD1) [Shakir 2020]
Protein in Thermococcus kodakarensis JCM 12380: pfkC (Q5JD05) (Pyrococcus kodakaraensis strain KOD1) [Shakir 2020]
Protein in Methanohalobium evestigatum DSM 3721: pfkC (D7E8P3) (pfkC (D7E8P3): bifunctional glucokinase/phosphofructokinase) [Zamora 2017]; pfkC (D7E8P3) [Gonzalez-Ordenes 2018]
Protein in Methanocaldococcus jannaschii DSM 2661: pfkC (Q58999) [Verhees 2001]
Protein in Methanohalobium evestigatum ATCC BAA-1072 / Methanohalobium evestigatum NBRC 107634 / Methanohalobium evestigatum OCM 161 / Methanohalobium evestigatum Z-7303: pfkC (D7E8P3) [Zamora 2017, Gonzalez-Ordenes 2018]
Protein in Methanococcoides burtonii ACE-M / Methanococcoides burtonii NBRC 107633 / Methanococcoides burtonii OCM 468: pfkC (Q12WB9) [Zamora 2017]
Protein in Methanococcoides burtonii DSM 6242: pfkC (Q12WB9) (pfkC (Q12WB9): bifunctional glucokinase/phosphofructokinase) [Zamora 2017]
Protein in Methanosarcina mazei ATCC BAA-159 / Methanosarcina mazei DSM 3647 / Methanosarcina mazei Goe1 / Methanosarcina mazei JCM 11833 / Methanosarcina mazei OCM 88: pfkC (Q8PZL9) [Gonzalez-Ordenes 2018]
Protein in Pyrococcus horikoshii ATCC 700860: pfkC (O59355) [Gonzalez-Ordenes 2018, Castro-Fernandez 2017]
Protein in Archaeoglobus fulgidus 7324: studied in [Labes 2001]

References:
[Kengen 2001] Kengen, S.W.M.; Tuininga, J.E.; Verhees, C.H.; Van der Oost, J.; Stams, A.J.M.; De Vos, W.M. ADP-dependent glucokinase and phosphofructokinase from Pyrococcus furiosus (2001), Methods Enzymol., 331, 41-53.
[Tuininga 1999] Tuininga, J.E.; Verhees, C.H.; van der Oost, J.; Kengen, S.W.; Stams, A.J.; de Vos, W.M. Molecular and biochemical characterization of the ADP-dependent phosphofructokinase from the hyperthermophilic archaeon Pyrococcus furiosus (1999), J. Biol. Chem., 274, 21023-21028.
[Ronimus 1999] Ronimus, R.S.; Koning, J.; Morgan, H.W. Purification and characterization of an ADP-dependent phosphofructokinase from Thermococcus zilligii (1999), Extremophiles, 3, 121-129.
[Verhees 2001] Verhees, C.H.; Tuininga, J.E.; Kengen, S.W.; Stams, A.J.; van der Oost, J.; de Vos, W.M. ADP-dependent phosphofructokinases in mesophilic and thermophilic methanogenic archaea (2001), J. Bacteriol., 183, 7145-7153.
[Ronimus 2001] Ronimus, R.S.; de Heus, E.; Morgan, H.W. Sequencing, expression, characterization and phylogeny of the ADP-dependent phosphofructokinase from the hyperthermophilic, euryarchaeal Thermococcus zilligii (2001), Biochim. Biophys. Acta, 1517, 384-391.
[Jeong 2003] Jeong, J.J.; Fushinobu, S.; Ito, S.; Shoun, H.; Wakagi, T. Archaeal ADP-dependent phosphofructokinase: expression, purification, crystallization and preliminary crystallographic analysis (2003), Acta Crystallogr. Sect. D, 59, 1327-1329.
[Currie 2009] Currie, M.A.; Merino, F.; Skarina, T.; Wong, A.H.; Singer, A.; Brown, G.; Savchenko, A.; Caniuguir, A.; Guixe, V.; Yakunin, A.F.; Jia, Z. ADP-dependent 6-phosphofructokinase from Pyrococcus horikoshii OT3: structure determination and biochemical characterization of PH1645 (2009), J. Biol. Chem., 284, 22664-22671.
[Labes 2001] Labes, A.; Schoenheit, P. Sugar utilization in the hyperthermophilic, sulfate-reducing archaeon Archaeoglobus fulgidus strain 7324: starch degradation to acetate and CO2 via a modified Embden-Meyerhof pathway and acetyl-CoA synthetase (ADP-forming) (2001), Arch. Microbiol., 176, 329-338.
[Kengen 1994] Kengen, S.W.; de Bok, F.A.; van Loo, N.D.; Dijkema, C.; Stams, A.J.; de Vos, W.M. Evidence for the operation of a novel Embden-Meyerhof pathway that involves ADP-dependent kinases during sugar fermentation by Pyrococcus furiosus (1994), J. Biol. Chem., 269, 17537-17541.
[Zamora 2017] Zamora, R.; Gonzalez-Órdenes, F.; Castro-Fernández, V.; Guixé, V. ADP-dependent phosphofructokinases from the archaeal order Methanosarcinales display redundant glucokinase activity (2017), Arch. Biochem. Biophys., 633, 85-92 .
[Gonzalez-Ordenes 2018] Gonzalez-Ordenes, F.; Cea, P.A.; Fuentes-Ugarte, N.; Munoz, S.M.; Zamora, R.A.; Leonardo, D.; Garratt, R.C.; Castro-Fernandez, V.; Guixe, V. ADP-dependent kinases from the archaeal order Methanosarcinales adapt to salt by a non-canonical evolutionarily conserved strategy (2018), Front. Microbiol., 9, 1305 .
[Castro-Fernandez 2017] Castro-Fernandez, V.; Herrera-Morande, A.; Zamora, R.; Merino, F.; Gonzalez-Ordenes, F.; Padilla-Salinas, F.; Pereira, H.M.; Brandao-Neto, J.; Garratt, R.C.; Guixe, V. Reconstructed ancestral enzymes reveal that negative selection drove the evolution of substrate specificity in ADP-dependent kinases (2017), J. Biol. Chem., 292, 15598-15610 .
[Shakir 2020] Shakir, N.; Bibi, T.; Aslam, M.; Rashid, N. Biochemical characterization of a highly active ADP-dependent phosphofructokinase from Thermococcus kodakarensis (2020), J. Biosci. Bioeng., 129, 6-15 .